A drug

## Properties
  Formula: C23H30N4O4S
  Exact mass: 458.1988
  Mol weight: 458.58

## Efficacy
  Platelet activating factor antagonist

## Targets
  PTAFR

## Pathways of the targets
  Neuroactive ligand-receptor interaction (hsa04080)

The drug described above: Lexipafant (USAN/INN)
KEGG drug D04724

## Classification
  Target-based classification of drugs > G Protein-coupled receptors > Rhodopsin family > Platelet activating factor > PTAFR

## Cross-references
  CAS: 139133-26-9
  PubChem: 47206548
  LigandBox: D04724
  NIKKAJI: J615.843I
